4-Methylthiobutanaldoxime (cpd17431) in ModelSEED biochemistry

formula C5H11NOS, charge 0; SMILES CSCCC/C=N/O; InChIKey DNYWTMVKWUGHCB-GQCTYLIASA-N

Synonyms: (E)-4-(methylsulfanyl)butanal oxime; (E)-4-(methylthio)butanal oxime

KEGG C17241; MetaCyc 3-METHYLTHIOPROPANALDOXIME

Formed in:
- 2 NADPH + 2 O2 + 2 H+ + Homomethionine => 3 H2O + 2 NADP + CO2 + 4-Methylthiobutanaldoxime (rxn13984, EC 1.14.13.-)
- NADPH + H+ + 4-methylthiobutanonitrile oxide => H2O + NADP + 4-Methylthiobutanaldoxime (rxn21796)
- H+ + N,N-dihydroxyhomomethionine => H2O + CO2 + 4-Methylthiobutanaldoxime (rxn23318, EC 1.14.13.-)
- NADPH + O2 + Homomethionine => NADP + CO2 + 4-Methylthiobutanaldoxime (rxn30807)
- 2 O2 + Homomethionine + 2 Reduced flavin <=> 3 H2O + CO2 + 2 H+ + 2 Flavin + 4-Methylthiobutanaldoxime (rxn48315)
Consumed in:
- NADPH + O2 + H+ + L-Cysteine + 4-Methylthiobutanaldoxime => 2 H2O + NADP + S-(4-Methylthiobutylthiohydroximoyl)-L-cysteine (rxn14273, EC 1.14.-.-)
- 2 NADPH + O2 + L-Cysteine + 4-Methylthiobutanaldoxime => 2 H2O + 2 NADP + S-(4-methylthiobutylhydroximoyl)-L-cysteine (rxn23782)
- O2 + GSH + 4-Methylthiobutanaldoxime + Reduced flavin <=> 2 H2O + H+ + Flavin + 4-methylthiobutylhydroximoyl-glutathione (rxn44911)
- O2 + 4-Methylthiobutanaldoxime + Reduced flavin <=> H2O + H+ + Flavin + 4-methylthiobutanonitrile oxide (rxn46000)
- NADPH + O2 + H+ + L-Cysteine + 4-Methylthiobutanaldoxime => 2 H2O + NADP + S-(4-methylthiobutylhydroximoyl)-L-cysteine (rxn46640)